MNXR107781: S-adenosyl-L-methionine:demethylmacrocin 2'''-O-methyltransferase

Reaction: S-adenosyl-L-homocysteine (MNXM1102167) + H(+) (MNXM1) + macrocin (MNXM2692) = S-adenosyl-L-methionine (MNXM1363767) + demethylmacrocin (MNXM3580)
Mass and charge balanced.
Compounds:
- S-adenosyl-L-homocysteine (MNXM1102167; chebi:57856), C14H20N6O5S, charge 0, SMILES NC1=NC=NC2=C1N=CN2[C@@H]1O[C@H](CSCC[C@H]([NH3+])C(=O)[O-])[C@@H](O)[C@H]1O
- H(+) (MNXM1; mnx:PROTON), H, charge 1, SMILES [H+]
- macrocin (MNXM2692; chebi:76820), C45H76NO17, charge 1, SMILES CC[C@H]1OC(=O)C[C@@H](O)[C@H](C)[C@@H](O[C@@H]2O[C@H](C)[C@@H](O[C@H]3C[C@@](C)(O)[C@@H](O)[C@H](C)O3)[C@H]([NH+](C)C)[C@H]2O)[C@@H](CC=O)C[C@@H](C)C(=O)/C=C/C(C)=C/[C@@H]1CO[C@@H]1O[C@H](C)[C@@H](O)[C@@H](O)[C@H]1OC
- S-adenosyl-L-methionine (MNXM1363767; chebi:59789), C15H23N6O5S, charge 1, SMILES C[S+](CC[C@H]([NH3+])C(=O)[O-])C[C@H]1O[C@@H](N2C=NC3=C2N=CN=C3N)[C@H](O)[C@@H]1O
- demethylmacrocin (MNXM3580; chebi:76819), C44H74NO17, charge 1, SMILES CC[C@H]1OC(=O)C[C@@H](O)[C@H](C)[C@@H](O[C@@H]2O[C@H](C)[C@@H](O[C@H]3C[C@@](C)(O)[C@@H](O)[C@H](C)O3)[C@H]([NH+](C)C)[C@H]2O)[C@@H](CC=O)C[C@@H](C)C(=O)/C=C/C(C)=C/[C@@H]1CO[C@@H]1O[C@H](C)[C@@H](O)[C@@H](O)[C@H]1O
EC numbers: 2.1.1.102 (demethylmacrocin O-methyltransferase)

The same reaction in each source database:
- KEGG R02859 (S-adenosyl-L-methionine:demethylmacrocin 2'''-O-methyltransferase): S-Adenosyl-L-methionine + Demethylmacrocin <=> S-Adenosyl-L-homocysteine + Macrocin
- MetaCyc DEMETHYLMACROCIN-O-METHYLTRANSFERASE-RXN: S-adenosyl-L-methionine + demethylmacrocin => H+ + S-adenosyl-L-homocysteine + macrocin
- Rhea 17573: demethylmacrocin + S-adenosyl-L-methionine = macrocin + S-adenosyl-L-homocysteine + H(+)
- ModelSEED rxn02052 (S-Adenosyl-L-methionine:demethylmacrocin 2'''-O-methyltransferase; R02859; S-adenosyl-L-methionine:demethylmacrocin 2'''-O-methyltransferase; demethylmacrocin O-methyltransferase; demethylmacrocin methyltransferase): S-Adenosyl-L-methionine + Demethylmacrocin = S-Adenosyl-homocysteine + H+ + Macrocin
